Organism: Homo sapiens
Source: TRRUST v2
Content: regulatory links found by sentence-based text mining and checked by hand

Activated targets (10):
- BIRC5 (baculoviral IAP repeat containing 5): PMID 16595680
- CCNB1 (cyclin B1): PMID 21951574
- CCND1 (cyclin D1): PMID 19189969
- CXCR4 (C-X-C motif chemokine receptor 4): PMID 19460858
- FASN (fatty acid synthase): PMID 18774944
- FGFBP1 (fibroblast growth factor binding protein 1): PMID 20484041, 22632819
- HIF1A (hypoxia inducible factor 1 subunit alpha): PMID 23880760
- ITGB2 (integrin subunit beta 2): PMID 22632819
- MMP9 (matrix metallopeptidase 9): PMID 18617520
- NOTCH1 (notch receptor 1): PMID 21868761

Targets, direction not stated (3):
- FOXO1 (forkhead box O1): PMID 21487104
- MYH11 (myosin heavy chain 11): PMID 12707992
- CDKN2B (cyclin dependent kinase inhibitor 2B): PMID 19419955

Transcription factor: KLF5 (KLF transcription factor 5)
